# Integrin alpha subunits
Organism: Homo sapiens
Source: HGNC, mainclass

Members (18):
1. ITGA1, ITGA10, ITGA11, ITGA2, ITGA2B, ITGA3, ITGA4, ITGA5, ITGA6, ITGA7, ITGA8, ITGA9, ITGAD, ITGAE, ITGAL, ITGAM, ITGAV, ITGAX